ELOVL1 (elongation of very long chain fatty acids (FEN1/Elo2, SUR4/Elo3, yeast)-like 1)
Signalling relations curated in SPIKE. Organism: Homo sapiens.

Interacts with: PSMD10 (Y2H) [PMID 17145710, 17353931]; TWF2 (Y2H) [PMID 17145710, 17353931]